# sn-3-O-(Farnesylgeranyl)glycerol 1-phosphate
KEGG compound C22513

[Reactions]
  all-trans-Pentaprenyl diphosphate + sn-Glycerol 1-phosphate <=> sn-3-O-(Farnesylgeranyl)glycerol 1-phosphate + Diphosphate (R13006, EC 2.5.1.155)
  all-trans-Pentaprenyl diphosphate + sn-3-O-(Farnesylgeranyl)glycerol 1-phosphate <=> 2,3-Bis-O-(geranylfarnesyl)-sn-glycerol 1-phosphate + Diphosphate (R13007, EC 2.5.1.156)
